Text mining of the figure suggests these Homo sapiens genes: ETV5, CD44, CD4

Caption: Lipid raft–mediated CD44 and ezrin interaction model. The CD44 cell migration pathway reconstructed using immunoprecipitation experiments and logical modeling. Horizontal arrows indicate the resulting flux when transiting from a stationary to migratory cell phenotype. Our model suggests that the transit between a stationary and migratory state is associated with release of CD44 from lipid rafts (possibly via depalmitoylation), whereupon nonraft CD44 can bind phosphorylated (active) ezrin to initiate migration.
Paper: Lipid Raft Association Restricts CD44-Ezrin Interaction and Promotion of Breast Cancer Cell Migration. Simona Donatello, et al. Am J Pathol. 2012 Dec;181(6):2172-2187. PMC3502863, Figure 9
Pathway figure: Lipid raft–mediated CD44 and ezrin interaction model
